# Bare lymphocyte syndrome 2
Organism: Homo sapiens
Source: DisGeNet, disease

Members (4):
CIITA, RFX5, RFXANK, RFXAP